Hh-Wg-Egfr-one-level-reduced (GINsim logical model, repository ozlembahar/devo-logic)


Species
- Hh: symbol Hh_ex; levels 0-1; fixed
- Wg_ex: levels 0-1; fixed
- Spitz: symbol Spi; levels 0-1; fixed. The primary DER activating ligand is SPI (Spitz). SPI is responsible for DER activation in most tissues.  SPI is produced as an inactive membrane precursor and is ubiquitously expressed. The active secreted form of Spitz is produced by tightly regulated cleavage of the membrane-bound precursor.Even when expressed at high levels, the precursor form is inactive. The spatial and temporal pattern of DER activation thus depends on the regulated processing of SPI. SPI precursor is normally retained in the endoplasmic reticulum, before trafficking from the endoplasmic reticulum to the Golgi compartme
- Aos: levels 0-1; fixed
- Patched: symbol Ptc; levels 0-1. In the embryo, the distribution of Hh is regulated by the receptor Patched (Ptc).  In the absence of Hh binding, Ptc suppresses the function of Smoothened (Smo) (Taipale et al., 2002).  ﻿Although Ptc represses gsb expression in row 4 cells, this regulatory interaction is absent in row 5 cells and both genes are expressed.  ﻿Although Ptc represses gsbexpression in row 4 cells, this regulatory interaction is absent in row 5 cells and both genes are expressed (Fig. 4). The ability of cells in row 5 to express gsb, in spite of the presence of Ptc, enables these cells to assume row 5 rather than ro
- Smo: levels 0-1
- Pka: levels 0-1
- Ci: symbol Ci_act; levels 0-1. Cubitus interruptus (Ci) is the downstream transcription factor of Hh signalling (Hosono et al., 2003).  Ci exists in an activatory and an inhbitory forms.  Th node Ci here represents the activatory form. Hh signalling prmotes promotes the development of VM and FB via Ci (Azpiazu et al., 1996 ; Reichmann et al.,1998).
- wg: levels 0-1
- Ci: symbol Ci_rep; levels 0-1. Cubitus interruptus (Ci) is the downstream transcription factor of Hh signalling (Hosono et al., 2003).  Ci exists in an activatory and an inhbitory forms.  Th node Ci here represents the activatory form. Hh signalling prmotes promotes the development of VM and FB via Ci (Azpiazu et al., 1996 ; Reichmann et al.,1998).
- Fz: levels 0-1
- en: levels 0-1
- hh: levels 0-1
- Epidermal growth factor receptor: symbol Egfr; levels 0-1. DER (Drosophila Epidermal growth factor Receptor homolog), has been shown to fulfill multiple roles during  development. In the embryo, it plays a role in the establishment of ventral ectodermal fates and differentiation of the midline glial cells (Raz and Shilo, 1991, 1992), Malpighian tubule development (Baumann and Skaer, 1993), germ-band retraction, and head development (Schejter and Shilo, 1989; Clifford and Schiipbach 1990).  During imaginal disc development, DER was shown to be essential for the proliferation of disc cells (Clifford and  Schfpbach, 1990), vein and bristle formation in t
- Rolled or MAPK, dpERK: symbol Rl; levels 0-1. Rolled (RL) is essential to the proper functioning of the RAS signalling pathway. After phosphorylation by  DSOR1 and translocation in the nucleus, RL phosphorylates PNT, enabling it to activate pathway target genes.   Cells with a loss of function in rolled, as expected, produce the same cell-death phenotype as seen in an EGF loss of function [43]
- Pointed: symbol Pnt; levels 0-1
- pGro: levels 0-1
- Gro: levels 0-1
- ind: levels 0-1
- vnd: levels 0-1. ﻿We find that in vnd embryos, intermediate column markers are ectopically expressed in the ventral column. Ind is detected in both ventral and intermediate column neuroectoderm (Fig. 3B; Table 1) and neuroblasts (Fig. 3E; Table 1), although because some ventral neuroblasts do not form in vnd embryos, the intermediate column neu- roblasts often shift to a more ventral position (Fig. 3E). The intermediate column marker Huckebein is also de- tected in both the ventral and intermediate columns of row 3 neuroectoderm (Fig. 3H; Table 1) and neuroblasts (13% in the ventral column; n = 311 hemisegment
- msh: levels 0-1. ﻿where the msh domain is patterned due to repression of dpp  ﻿Strong repression of ind in dorsal neuro- ectodermal cells near the epidermal source of Dpp relieves Ind-dependent repression ofmsh in adorsal-most stripe ofneuroectodermal cells. Con- sistent with these genetic findings, biochemical studies have identified SEs mediating BMP re- pression in cis-regulatory modules (CRMs) of the msh versus ind genes. Mad/Med/Shn complexes bind with higher affinity to an SE site in the ind CRM than to those in the msh CRM (37). This difference in binding affinities is relevant in vivo because replacing
- gooseberry: symbol gsb; levels 0-1
- Glial_cells: levels 0-1
- Neurons: levels 0-1

Logical rules
- Patched: level 1 if not Hh_ex and not en; otherwise 0
   inputs: en (inhibits), Hh (inhibits)
   PMID 12192414
- Smo: level 1 if not Ptc; otherwise 0
   inputs: Patched (inhibits)
- Pka: level 1 if not Smo; otherwise 0
   inputs: Smo (inhibits)
- Ci (Ci_act): level 1 if Smo; otherwise 0
   inputs: Smo (activates)
   PMID 8985186, PMID 9435291
- wg: level 1 if Ci_act or gsb; otherwise 0
   inputs: Ci (Ci_act) (activates), gooseberry (activates)
- Ci (Ci_rep): level 1 if Pka; otherwise 0
   inputs: Pka (activates)
   PMID 8985186, PMID 9435291
- Fz: level 1 if Wg_ex; otherwise 0
   inputs: Wg_ex (activates)
- en: level 1 if Ci_act or Fz; otherwise 0
   inputs: Fz (activates), Ci (Ci_act) (activates)
- hh: level 1 if en and not Ci_rep; otherwise 0
   inputs: Ci (Ci_rep) (inhibits), en (activates)
- Epidermal growth factor receptor: level 1 if Spi and not Aos; otherwise 0
   inputs: Aos (inhibits), Spitz (activates)
   PMID 2515109, PMID 1820687, PMID 1576953, PMID 18369317
- Rolled or MAPK, dpERK: level 1 if Egfr; otherwise 0
   inputs: Epidermal growth factor receptor (activates)
   PMID 16600911
- Pointed: level 1 if Rl; otherwise 0
   inputs: Rolled or MAPK, dpERK (activates)
- pGro: level 1 if Rl or pGro; otherwise 0
   inputs: Rolled or MAPK, dpERK (activates), pGro (activates)
- Gro: level 1 if not pGro; otherwise 0
   inputs: pGro (inhibits)
- ind: level 1 if not vnd and not Gro and en; otherwise 0
   inputs: vnd (inhibits), Gro (inhibits), en (activates)
- vnd: level 1 if Pnt and not ind; otherwise 0
   inputs: ind (inhibits), Pointed (activates)
- msh: level 1 if not vnd and not ind; otherwise 0
   inputs: ind (inhibits), vnd (inhibits)
- gooseberry: level 1 if not Ptc; otherwise 0
   inputs: Patched (inhibits)
- Glial_cells: level 1 if msh and ((wg and gsb) or en); otherwise 0
   inputs: msh (activates), wg (activates), gooseberry (activates), en (activates)
- Neurons: level 1 if (vnd or ind or msh) and ((wg and gsb) or en); otherwise 0
   inputs: ind (activates), msh (activates), vnd (activates), wg (activates), gooseberry (activates), en (activates)